# 3-Amino-5-[(4-hydroxyphenyl)methyl]-4,4-dimethylpyrrolidin-2-one + Oxygen <=> 5-[(4-Hydroxyphenyl)methyl]-3-imino-4,4-dimethylpyrrolidin-2-one + Hydrogen peroxide
KEGG reaction R12685

Equation
3-Amino-5-[(4-hydroxyphenyl)methyl]-4,4-dimethylpyrrolidin-2-one + Oxygen <=> 5-[(4-Hydroxyphenyl)methyl]-3-imino-4,4-dimethylpyrrolidin-2-one + Hydrogen peroxide

Compounds
Oxygen (C00007, O2)
Hydrogen peroxide (C00027, H2O2)
3-Amino-5-[(4-hydroxyphenyl)methyl]-4,4-dimethylpyrrolidin-2-one (C22330, C13H18N2O2)
5-[(4-Hydroxyphenyl)methyl]-3-imino-4,4-dimethylpyrrolidin-2-one (C22332, C13H16N2O2)

Enzymes
pre-mycofactocin synthase (EC 1.4.3.26)

Comment
the first step of two-step reaction (see R12684, R12685+R12686)
